# Scd2 (Stearoyl-CoA desaturase 2, Q6P7B9), Rattus norvegicus

Lipid metabolism enzyme curated in SwissLipids (SLP:000000455). Curated reactions: 2.

- 2 [Fe(II)-cytochrome b5] + 2 H(+) + hexadecanoyl-CoA + O2 => (9Z)-hexadecenoyl-CoA + 2 [Fe(III)-cytochrome b5] + 2 H2O [RHEA:36932]
- 2 [Fe(II)-cytochrome b5] + 2 H(+) + O2 + octadecanoyl-CoA => (9Z)-octadecenoyl-CoA + 2 [Fe(III)-cytochrome b5] + 2 H2O [RHEA:19722]